N-acetylmuramate degradation in Picosynechococcus sp. (strain ATCC 27264 / PCC 7002 / PR-6) (Agmenellum quadruplicatum)

Class: Amino-sugar metabolism

Member: N-acetylmuramic acid 6-phosphate etherase, gene murQ (SYNPCC7002_A1422), UniProt B1XMC7, EC 4.2.1.126
  N-acetyl-D-muramate 6-phosphate + H2O = N-acetyl-D-glucosamine 6-phosphate + (R)-lactate [RHEA:26410]
  Evidence for the pathway: by sequence model
